IL18 (interleukin 18 (interferon-gamma-inducing factor))
Signalling relations curated in SPIKE. Organism: Homo sapiens.

Upstream: CASP1 activates (+) IL18 [Hotchkiss 2006, PMID 17039247]
Upstream: CASP5 activates (+) IL18 [Hotchkiss 2006, PMID 17039247]
Upstream: NFkB activates (+) IL18 by transcription regulation [Chandrasekar 2003, PMID 12684057] [Suk 2001, PMID 11377701]
Upstream: AP-1_I activates (+) IL18 by transcription regulation. RAW 264.7 macrophages [Kim 2000, PMID 10975835]